# SWI/SNF chromatin-remodeling complex subunit SWI1
KEGG ortholog K11771
Symbol: SWI1, ADR6

Functional classification:
* KEGG Orthology (KO) > Brite Hierarchies > Protein families: genetic information processing > Transcription machinery
* KEGG Orthology (KO) > Brite Hierarchies > Protein families: genetic information processing > Chromosome and associated proteins
* Transcription machinery > Eukaryotic type > RNA polymerase II system > Coactivators > SWI/SNF complex
* Chromosome and associated proteins > Eukaryotic type > Chromatin remodeling factors > SWI/SNF complex

Genes in model organisms:
* Saccharomyces cerevisiae (budding yeast): SWI1
* Schizosaccharomyces pombe (fission yeast): sol1

References:
* Monahan BJ et al. Fission yeast SWI/SNF and RSC complexes show compositional and functional differences from budding yeast. Nat Struct Mol Biol 15:873-80 (2008) PMID:18622392
